Candidate Homo sapiens genes, from OCR of the figure and alias matching: EPIST, UTP15, UTP18, IMP3, IMP4, PWP2

Caption: The relevant part of a specific KEGG pathway is shown with genes displayed as rectangles and metabolites displayed as circles. KEGG compound name for each metabolite is labeled beside the circle. Standard gene names are labeled inside the rectangle. For enzyme complexes, the gene name for the major component is shown followed with an ellipsis. The directions of irreversible enzymatic reactions are shown by the arrows. Reversible reactions are connected by straight lines. s-DEGs and s-SPMs are highlighted in blue (gpa2) and red (asc1). Shared s-DEGs and s-SPMs are colored half blue and half red. A) as compared with asc1, gpa2 affected more components in steroid biosynthesis (functional category: lipid); B) as compared with gpa2, asc1 affected more components in ribosome biogenesis (showing 90S pre-ribosome components, functional category: genetic information processing).
Paper: Multi-omics analysis of glucose-mediated signaling by a moonlighting Gβ protein Asc1/RACK1. Shuang Li, et al. PLoS Genet. 2021 Jul;17(7):e1009640. PMC8282090, F8
Pathway figure: KEGG pathways regulated by GPA2 or ASC1 as determined by sensitivity analysis
